# Congenital cataracts, facial dysmorphism, and neuropathy
KEGG disease H01220
Category: Congenital malformation

Congenital cataracts, facial dysmorphism, and neuropathy (CCFDN) syndrome is a rare autosomal recessive, complex developmental disorder exclusively manifested in the Roma population. CCFDN is a genetically homogeneous condition in which all patients are homozygous for the same ancestral mutation in the CTDP1 gene. Affected patients display congenital cataracts, microcornea, peripheral neuropathy, mild facial dysmorphism, hypogonadism, and psychomotor delay.

[Genes]
CTDP1 (CTD phosphatase subunit 1)

[Classification]
Human diseases in ICD-11 classification > 20 Developmental anomalies > Multiple developmental anomalies or syndromes > LD2F  Syndromes with multiple structural anomalies, without predominant body system involvement

[Cross-references]
ICD-11: LD2F.1Y
MeSH: C565822
OMIM: 604168

[References]
Tzifi F et al. Congenital cataracts, facial dysmorphism, and neuropathy syndrome. Pediatr Neurol 45:206-8 (2011) doi:10.1016/j.pediatrneurol.2011.05.008
Kalaydjieva L. Congenital cataracts-facial dysmorphism-neuropathy. Orphanet J Rare Dis 1:32 (2006) doi:10.1186/1750-1172-1-32
Shabo G et al. Congenital cataract facial dysmorphism neuropathy syndrome: a clinically recognizable entity. Pediatr Neurol 33:277-9 (2005) doi:10.1016/j.pediatrneurol.2005.04.011
